PLSCR3
Organism: Homo sapiens
Identifier: Q9NRY6
Protein name: Phospholipid scramblase 3

Regulation collected from pathway and interaction resources:
- PRKCD (Protein kinase C delta type) activates PLSCR3 [HPRD, PhosphoPoint, PhosphoSite, RLIMS-P, SIGNOR, iPTMnet; PMID 12649167, 16267027, 17226776]
- Phosphorylation at Thr21 by PRKCD [PhosphoSite, RLIMS-P, SIGNOR; PMID 16267027, 17226776]
- Binding partners, no direction known: CATSPER1 [HuRI, IntAct; PMID 25416956, 32296183]; PDCD6 [ELM, IntAct, Lit-BM-17; PMID 18256029]; PLSCR1 [HPRD, SPIKE; PMID 16189514, 16713569]; STK16 [HuRI, IntAct; PMID 25416956, 32296183]; TRIP13 [HPRD, HuRI, IntAct, SPIKE; PMID 16189514, 25416956, 32296183]

Intercellular roles and location: intracellular, transmembrane